Glycolysis in Anaplasma phagocytophilum (strain HZ)

Class: Carbohydrate degradation

Sub-pathway: pyruvate from D-glyceraldehyde 3-phosphate
Step 3 of 5: 2,3-bisphosphoglycerate-independent phosphoglycerate mutase, gene gpmI (APH_0389), UniProt Q2GKV7, EC 5.4.2.12
  (2R)-2-phosphoglycerate = (2R)-3-phosphoglycerate [RHEA:15901]
  Cofactors: Mn(2+)
  Function: Catalyzes the interconversion of 2-phosphoglycerate and 3-phosphoglycerate.
  Evidence for the pathway: by sequence model
Step 4 of 5: Enolase, gene eno (APH_0695), UniProt Q2GK24, EC 4.2.1.11
  (2R)-2-phosphoglycerate = phosphoenolpyruvate + H2O [RHEA:10164]
  Cofactors: Mg(2+)
  Location: Cytoplasm. Secreted. Cell surface
  Function: Catalyzes the reversible conversion of 2-phosphoglycerate (2-PG) into phosphoenolpyruvate (PEP). It is essential for the degradation of carbohydrates via glycolysis.
  Evidence for the pathway: by sequence model
